Target: SLC38A5
Organism: Homo sapiens
Identifier: Q8WUX1
Protein name: Sodium-coupled neutral amino acid transporter 5

Regulation collected from pathway and interaction resources:
- HIF1A (Hypoxia-inducible factor 1-alpha) regulates transcription of SLC38A5 [HTRIdb; PMID 19828020]

Intercellular roles and location: cell surface, intracellular, plasma membrane, receptor, transmembrane, transporter
NetPath pathways: Fibroblast growth factor-1 (FGF1)